Reactions and enzymes of one metabolic pathway
- glutamate decarboxylase (EC 4.1.1.15) [Homo sapiens GAD1, GAD2; Mus musculus Gad1, Gad2; Saccharomyces cerevisiae S288C GAD1; Escherichia coli K-12 gadA, gadB; Arabidopsis thaliana GAD1, GAD2, GAD3, GAD4, GAD5]; tyrosine decarboxylase (EC 4.1.1.25) [Arabidopsis thaliana TYRDC]; sulfinoalanine decarboxylase (EC 4.1.1.29) [Homo sapiens CSAD, GADL1; Mus musculus Csad, Gadl1]: L-glutamate = 4-aminobutanoate + CO2
   note: natural substrates
   ids: KEGG R00261; MetaCyc GLUTDECARBOX-RXN; SABIO-RK 766; BRENDA BR275
- alanine dehydrogenase (EC 1.4.1.1) [Bacillus subtilis subsp. subtilis str. 168 ald]; glutamate synthase (NADH) (EC 1.4.1.14) [Saccharomyces cerevisiae S288C GLT1; Arabidopsis thaliana GLT1]; glutamate dehydrogenase (EC 1.4.1.2) [Saccharomyces cerevisiae S288C GDH2; Bacillus subtilis subsp. subtilis str. 168 rocG, gudB]; aspartate dehydrogenase (EC 1.4.1.21); secondary-alkyl amine dehydrogenase [NAD(P)+] (EC 1.4.1.28); glutamate dehydrogenase [NAD(P)+] (EC 1.4.1.3) [Homo sapiens GLUD1, GLUD2; Mus musculus Glud1; Arabidopsis thaliana GDH1, GDH2, GSH3]; glutamate dehydrogenase (NADP+) (EC 1.4.1.4) [Saccharomyces cerevisiae S288C GDH1, GDH3; Escherichia coli K-12 gdhA]; L-amino-acid dehydrogenase (EC 1.4.1.5): L-glutamate + H2O + NAD+ = 2-oxoglutarate + NH3 + NADH + H+
   note: NADPH (ec 1.4.1.3 and 1.4.1.4, see R00248); natural substrates
   ids: KEGG R00243; MetaCyc GLUTAMATE-DEHYDROGENASE-NADP+-RXN_WOP,GLUTAMATE-DEHYDROGENASE-RXN; SABIO-RK 755; BRENDA BR36868
- glutamate synthase (NADPH) (EC 1.4.1.13) [Escherichia coli K-12 gltB, gltD; Bacillus subtilis subsp. subtilis str. 168 gltA, gltB]; glutamate dehydrogenase (EC 1.4.1.2) [Saccharomyces cerevisiae S288C GDH2; Bacillus subtilis subsp. subtilis str. 168 rocG, gudB]; aspartate dehydrogenase (EC 1.4.1.21); glutamate dehydrogenase [NAD(P)+] (EC 1.4.1.3) [Homo sapiens GLUD1, GLUD2; Mus musculus Glud1; Arabidopsis thaliana GDH1, GDH2, GSH3]; glutamate dehydrogenase (NADP+) (EC 1.4.1.4) [Saccharomyces cerevisiae S288C GDH1, GDH3; Escherichia coli K-12 gdhA]; no enzyme assigned: L-glutamate + H2O + NADP+ = 2-oxoglutarate + NH3 + NADPH + H+
   note: NADH (ec 1.4.1.3, see R00243); natural substrates
   ids: KEGG R00248; MetaCyc GLUTAMATE-DEHYDROGENASE-NADP+-RXN,GLUTDEHYD-RXN,RXN-20084; SABIO-RK 757; BRENDA BR36869,BS397591_WOP
- acetylornithine transaminase (EC 2.6.1.11) [Saccharomyces cerevisiae S288C ARG8; Escherichia coli K-12 argD; Arabidopsis thaliana WIN1; Bacillus subtilis subsp. subtilis str. 168 argD]; beta-alanine—2-oxoglutarate transaminase (EC 2.6.1.120); 4-aminobutyrate-2-oxoglutarate transaminase (EC 2.6.1.19) [Homo sapiens ABAT; Mus musculus Abat; Saccharomyces cerevisiae S288C UGA1; Escherichia coli K-12 gabT, puuE; Bacillus subtilis subsp. subtilis str. 168 gabT]; alanine transaminase (EC 2.6.1.2) [Homo sapiens GPT, GPT2; Mus musculus Gpt, Gpt2; Saccharomyces cerevisiae S288C ALT1; Escherichia coli K-12 alaA, alaC; Arabidopsis thaliana ALAAT1, ALAAT2, GGAT1, GGAT2]; (S)-3-amino-2-methylpropionate transaminase (EC 2.6.1.22) [Homo sapiens ABAT; Mus musculus Abat; Bacillus subtilis subsp. subtilis str. 168 gabT]; diamine transaminase (EC 2.6.1.29) [Escherichia coli K-12 patA]; 5-aminovalerate transaminase (EC 2.6.1.48) [Escherichia coli K-12 gabT]: 4-aminobutanoate + 2-oxoglutarate = succinate semialdehyde + L-glutamate
   note: natural substrates
   ids: KEGG R01648; MetaCyc GABATRANSAM-RXN; SABIO-RK 1785; BRENDA BR47437
- succinate-semialdehyde dehydrogenase [NAD(P)+] (EC 1.2.1.16) [Saccharomyces cerevisiae S288C UGA2; Escherichia coli K-12 sad]; aminobutyraldehyde dehydrogenase (EC 1.2.1.19) [Homo sapiens ALDH1A1, ALDH9A1, ALDH2; Mus musculus Aldh1a1, Aldh9a1, Aldh2; Escherichia coli K-12 patD, puuC; Arabidopsis thaliana ALDH10A8, ALDH10A9]; glycolaldehyde dehydrogenase (EC 1.2.1.21) [Escherichia coli K-12 aldA]; succinate-semialdehyde dehydrogenase (NAD+) (EC 1.2.1.24) [Homo sapiens ALDH2, ALDH5A1; Mus musculus Aldh2, Aldh5a1; Escherichia coli K-12 puuC; Arabidopsis thaliana ALDH5F1]; 2,5-dioxovalerate dehydrogenase (EC 1.2.1.26) [Bacillus subtilis subsp. subtilis str. 168 gucD]; aldehyde dehydrogenase (NAD+) (EC 1.2.1.3) [Homo sapiens ALDH1A1, ALDH1B1, ALDH3A2, ALDH3B2, ALDH7A1, ALDH9A1, ALDH2; Mus musculus Aldh1a1, Aldh1a7, Aldh1b1, Aldh3a2, Aldh3b2, Aldh3b3, Aldh7a1, Aldh9a1, Aldh2; Saccharomyces cerevisiae S288C ALD2, ALD3, HFD1; Arabidopsis thaliana ALDH22A1, ALDH2B4, ALDH2B7, ALDH2C4, ALDH3F1, ALDH3H1, ALDH3I1, ALDH7B4; Bacillus subtilis subsp. subtilis str. 168 ywdH, aldX, dhaS, aldY]; succinate-semialdehyde dehydrogenase (NADP+) (EC 1.2.1.79) [Escherichia coli K-12 gabD; Bacillus subtilis subsp. subtilis str. 168 gabD]; L-glutamate gamma-semialdehyde dehydrogenase (EC 1.2.1.88) [Homo sapiens ALDH4A1; Mus musculus Aldh4a1; Saccharomyces cerevisiae S288C PUT2; Escherichia coli K-12 putA; Arabidopsis thaliana ALDH12A1; Bacillus subtilis subsp. subtilis str. 168 putC, rocA]: succinate semialdehyde + NAD+ + H2O = succinate + NADH + H+
   note: NADP+ (ec 1.2.1.16, see R00714); natural substrates
   ids: KEGG R00713; MetaCyc RXN0-5293_WOP,SUCCINATE-SEMIALDEHYDE-DEHYDROGENASE-RXN; SABIO-RK 1085; BRENDA BR29388_WOP
Gene names in square brackets are Swiss-Prot proteins with that EC number.

Pathway: GABA shunt I (MetaCyc pathway; reactions matched in BKMS-react)